raloxifene-4'-beta-glucuronide
organism not stated, Comparative Toxicogenomics Database, MeSH C108481

Raloxifene-4'-beta-glucuronide results in increased activity of protein:
- ABCC3 (PMID 22683417)

Interactions in context:
- raloxifene-4'-beta-glucuronide inhibits the reaction [Verapamil results in increased activity of ABCB1 protein] (PMID 22683417)
- raloxifene-4'-beta-glucuronide inhibits the reaction [N-ethylmaleimide-S-glutathione results in increased activity of ABCC1 protein] (PMID 22683417)
- raloxifene-4'-beta-glucuronide inhibits the reaction [ABCC2 protein results in increased uptake of Estradiol] (PMID 22683417)
- raloxifene-4'-beta-glucuronide inhibits the reaction [Sulfasalazine results in increased activity of ABCC2 protein] (PMID 22683417)
- raloxifene-4'-beta-glucuronide inhibits the reaction [Benzbromarone results in increased activity of ABCC3 protein] (PMID 22683417)
- raloxifene-4'-beta-glucuronide inhibits the reaction [Sulfasalazine results in increased activity of ABCG2 protein] (PMID 22683417)
